Reaction: Erythrulosamine-lysozyme (MNXM167697) + ATP (MNXM3) = Erythrulosamine-lysozyme 3-phosphate (MNXM167698) + ADP (MNXM40333)
Not balanced or not checked.
Compounds:
- Erythrulosamine-lysozyme (MNXM167697; sabiorkM:27842)
- ATP (MNXM3; chebi:30616), C10H12N5O13P3, charge -4, SMILES NC1=NC=NC2=C1N=CN2[C@@H]1O[C@H](COP(=O)([O-])OP(=O)([O-])OP(=O)([O-])[O-])[C@@H](O)[C@H]1O
- Erythrulosamine-lysozyme 3-phosphate (MNXM167698; sabiorkM:27841)
- ADP (MNXM40333; chebi:456216), C10H12N5O10P2, charge -3, SMILES NC1=NC=NC2=C1N=CN2[C@@H]1O[C@H](COP(=O)([O-])OP(=O)([O-])[O-])[C@@H](O)[C@H]1O

The same reaction in each source database:
- SABIO-RK: ATP + Erythrulosamine-lysozyme = ADP + Erythrulosamine-lysozyme 3-phosphate

Names: protein-ribulosamine 3-kinase
EC numbers: 2.7.1.172 (protein-ribulosamine 3-kinase)
Source identifiers: SABIO-RK 12619
MetaNetX MNXR131413
